EC 3.4.22.1: cathepsin B (BRENDA) (part 12 of 17)
Reaction: Hydrolysis of proteins with broad specificity for peptide bonds. Preferentially cleaves -Arg-Arg-/- bonds in small molecule substrates (thus differing from cathepsin L). In addition to being an endopeptidase, shows peptidyl-dipeptidase activity, liberating C-terminal dipeptides
Application in Bos taurus: medicine (accumulation of undegraded macromolecules in lysosomes after oxidative damage are caused in part by direct protease inactivation by adduct formation with lipid peroxidation products) [Crabb 2002]; drug development (peptides containing Ala or Phe at positions 6 are good substrates for the enzyme at both pH 5.0 and 7.4. Those containing Glu, Asp, Lys or Val are not cleaved at all by cathepsin B at pH 7.4 and are poorly hydrolized at pH 5.0. These findings provide new information for the rational design of cathepsin B-activated peptide-containing anticancer drugs) [Ruzza 2006]; drug development (cathepsin B is a target for anticancer metallodrugs, inhibition of cathepsin B by antitumor ruthenium(II)-arene compounds, overview) [Casini 2008]; biotechnology (inhibition of cathepsin B greatly improves the developmental competence of bovine oocytes and increases the number of high-quality embryos) [Balboula 2010]; diagnostics (cathepsin B activity can be a useful marker of oocyte quality) [Balboula 2010]
Names used in Bos taurus: cathepsin B [Gilmore 2005, Ruzza 2006, Balboula 2013]; cat B [Casini 2008, Mura 2010]; cathepsin B is a cysteine peptidase of the papain family [Casini 2008]; cathespsin B belongs to the papain-family of cysteine proteases [Spencer 2009a]

Protein in Capra hircus: studied in [Kamboj 1990, Agarwal 1997]; H9B8T9 [Raghav 2014a, Raghav 2014b, Raghav 2014c]
Natural substrates and products in Capra hircus: Proteins + H2O -> ? (turnover of intracellular proteins) [Kamboj 1990]; Proteins + H2O -> ? (enzyme activation and conversion of precursor proteins to their active form) [Kamboj 1990]; Proteins + H2O -> ? [Agarwal 1997]
Substrates and products in Capra hircus: Arg-beta-naphthylamide + H2O -> Arg + beta-naphthylamine [Kamboj 1990]; benzoyl-DL-Arg-beta-naphthylamide + H2O -> benzoyl-DL-Arg + beta-naphthylamine [Kamboj 1990, Agarwal 1997]; benzoyl-L-Arg-beta-naphthylamide + H2O -> benzoyl-L-Arg + beta-naphthylamine [Kamboj 1990]; benzoyl-L-Arg-p-nitroanilide + H2O -> benzoyl-L-Arg + p-nitroaniline [Kamboj 1990]; benzyloxycarbonyl-Ala-Arg-Arg-4-methoxy-beta-naphthylamide + H2O -> benzyloxycarbonyl-Ala-Arg-Arg + 4-methoxy-beta-naphthylamine [Kamboj 1990]; benzyloxycarbonyl-Arg-Arg-4-methoxy-beta-naphthylamide + H2O -> benzyloxycarbonyl-Arg-Arg + 4-methoxy-beta-naphthylamine [Kamboj 1990]; benzyloxycarbonyl-Arg-Arg-p-nitroanilide + H2O -> benzyloxycarbonyl-Arg-Arg + p-nitroaniline [Kamboj 1990]; benzyloxycarbonyl-Phe-Arg-4-methoxy-beta-naphthylamide + H2O -> benzyloxycarbonyl-Phe-Arg + 4-methoxy-beta-naphthylamine [Kamboj 1990]; benzyloxycarbonyl-Phe-Arg-p-nitroanilide + H2O -> benzyloxycarbonyl-Phe-Arg + p-nitroaniline [Kamboj 1990]; benzyloxycarbonyl-Val-Lys-Lys-Arg-4-methoxy-beta-naphthylamide + H2O -> ? + 4-methoxy-beta-naphthylamine [Kamboj 1990]; benzoyl-DL-Arg-p-nitroanilide + H2O -> benzoyl-DL-Arg + p-nitroaniline [Agarwal 1997]; benzyloxycarbonyl-Arg-Arg-7-amido-4-methylcoumarin + H2O -> benzyloxycarbonyl-Arg-Arg + 7-amino-4-methylcoumarin [Agarwal 1997]; benzyloxycarbonyl-Phe-Arg-7-amido-4-methylcoumarin + H2O -> benzyloxycarbonyl-Phe-Arg + 7-amino-4-methylcoumarin [Agarwal 1997]; casein + H2O -> hydrolyzed casein [Agarwal 1997]; Hemoglobin + H2O -> ? [Agarwal 1997]; N-benzoyl-L-Arg-2-naphthylamide + H2O -> N-benzoyl-L-Arg + 2-naphthylamine [Raghav 2014a, Raghav 2014b, Raghav 2014c]
Activators (+) in Capra hircus: dithiothreitol (activates) [Kamboj 1990, Agarwal 1997]; 2-mercaptoethanol (activates) [Agarwal 1997]; cysteamine (activates) [Agarwal 1997]; cysteine (activates) [Agarwal 1997]; glutathione (activates) [Agarwal 1997]; thioglycerol (activates) [Agarwal 1997]; thiol compounds (required for full activity) [Agarwal 1997]
Inhibitors (-) in Capra hircus: 2,2'-dipyridyl disulfide [Kamboj 1990]; antipain [Kamboj 1990, Agarwal 1997]; Dimethylsulfoxide [Kamboj 1990]; Hg2+ [Kamboj 1990, Agarwal 1997]; iodoacetamide [Kamboj 1990, Agarwal 1997]; iodoacetic acid [Kamboj 1990, Agarwal 1997]; L-3-carboxy-2,3-trans-epoxypropionyl-leucylamido-(4-guanidino)butane (E-64) [Kamboj 1990, Agarwal 1997]; leupeptin [Kamboj 1990, Agarwal 1997]; Mg2+ [Kamboj 1990]; N-tosyl-lysyl chloromethylketone [Kamboj 1990]; N-tosyl-phenylalanine chloromethylketone [Kamboj 1990]; p-chloromercuribenzoate [Kamboj 1990]; Zn2+ [Kamboj 1990]; 1-tosylamide-2-phenylethyl chloromethylketone (moderate effect) [Agarwal 1997]; Mn2+ [Agarwal 1997]; N-benzoyl-3,5-diphenylpyrazoline [Raghav 2014a]; N-benzoyl-5-(2-chloro phenyl)-3-phenylpyrazoline [Raghav 2014a]; N-benzoyl-5-(2-methoxyphenyl)-3-phenylpyrazoline [Raghav 2014a]; N-benzoyl-5-(2-nitrophenyl)-3-phenylpyrazoline [Raghav 2014a]; N-benzoyl-5-(3-chloro phenyl)-3-phenylpyrazoline [Raghav 2014a]; N-benzoyl-5-(3-methoxy phenyl)-3-phenylpyrazoline [Raghav 2014a]; N-benzoyl-5-(3-nitrophenyl)-3-phenylpyrazoline [Raghav 2014a]; N-benzoyl-5-(4-chloro phenyl)-3-phenylpyrazoline [Raghav 2014a]; N-benzoyl-5-(4-methoxy phenyl)-3-phenylpyrazoline [Raghav 2014a]; N-benzoyl-5-(4-nitrophenyl)-3-phenylpyrazoline [Raghav 2014a]; N-formyl-3,5-diphenylpyrazoline [Raghav 2014a]; N-formyl-5-(2-chlorophenyl)-3-phenylpyrazoline [Raghav 2014a]; N-formyl-5-(2-methoxyphenyl)-3-phenylpyrazoline [Raghav 2014a]; N-formyl-5-(2-nitrophenyl)-3-phenylpyrazoline [Raghav 2014a]; N-formyl-5-(3-chlorophenyl)-3-phenylpyrazoline [Raghav 2014a]; N-formyl-5-(3-methoxyphenyl)-3-phenylpyrazoline [Raghav 2014a]; N-formyl-5-(3-nitrophenyl)-3-phenylpyrazoline [Raghav 2014a]; N-formyl-5-(4-chlorophenyl)-3-phenylpyrazoline [Raghav 2014a]; N-formyl-5-(4-methoxyphenyl)-3-phenylpyrazoline [Raghav 2014a]; N-formyl-5-(4-nitrophenyl)-3-phenylpyrazoline [Raghav 2014a]; 2-chlorobenzohydrazide (competitive inhibition) [Raghav 2014b]; 2-methoxybenzohydrazide (competitive inhibition) [Raghav 2014b]; 3,5-diphenyl-4-amino-1,2,4-triazole (non-competitive inhibition) [Raghav 2014b]; 3-(2-hydroxy-3-methylphenyl)-5-(2-hydroxy-3-methylphenyl)-4-amino-1,2,4-triazole (non-competitive inhibition) [Raghav 2014b]; 3-(2-methylphenyl)-5-(2-methylphenyl)-4-amino-1,2,4-triazole (non-competitive inhibition) [Raghav 2014b]; 3-(3-aminophenyl)-5-(3-aminophenyl)-4-amino-1,2,4-triazole (non-competitive inhibition) [Raghav 2014b]; 3-(3-methylphenyl)-5-(3-methylphenyl)-4-amino-1,2,4-triazole (non-competitive inhibition) [Raghav 2014b]
Inhibitors (-) in Capra hircus: 3-(4-chlorophenyl)-5-(4-chlorophenyl)-4-amino-1,2,4-triazole (non-competitive inhibition) [Raghav 2014b]; 3-(4-methylphenyl)-5-(4-methylphenyl)-4-amino-1,2,4-triazole (non-competitive inhibition) [Raghav 2014b]; 3-phenyl-5-(3-nitrophenyl)-4-amino-1,2,4-triazole (non-competitive inhibition) [Raghav 2014b]; 3-phenyl-5-(4-nitrophenyl)-4-amino-1,2,4-triazole (non-competitive inhibition) [Raghav 2014b]; 4-hydroxybenzohydrazide (competitive inhibition) [Raghav 2014b]; 4-methoxybenzohydrazide (competitive inhibition) [Raghav 2014b]; phenylacetyl hydrazine (competitive inhibition) [Raghav 2014b]; 1,3,5-triphenyl pyrazole [Raghav 2014c]; 1,3,5-triphenyl-2-pyrazoline [Raghav 2014c]; 3,5-diphenyl-2-pyrazoline [Raghav 2014c]; 4-bromochalcone phenyl hydrazone [Raghav 2014c]; 4-chlorochalcone phenyl hydrazone [Raghav 2014c]; 4-methoxychalcone phenyl hydrazone [Raghav 2014c]; 4-methylchalcone phenyl hydrazone [Raghav 2014c]; 4-nitrochalcone phenyl hydrazone [Raghav 2014c]; 5-(4-bromophenyl)-1,3-diphenyl pyrazole [Raghav 2014c]; 5-(4-bromophenyl)-1,3-diphenyl-2-pyrazoline [Raghav 2014c]; 5-(4-bromophenyl)-3-phenyl-2-pyrazoline [Raghav 2014c]; 5-(4-chlorophenyl)-1,3-diphenyl pyrazole [Raghav 2014c]; 5-(4-chlorophenyl)-1,3-diphenyl-2-pyrazoline [Raghav 2014c]; 5-(4-chlorophenyl)-3-phenyl-2-pyrazoline [Raghav 2014c]; 5-(4-methoxyphenyl)-1,3-diphenyl pyrazole [Raghav 2014c]; 5-(4-methoxyphenyl)-1,3-diphenyl-2-pyrazoline [Raghav 2014c]; 5-(4-methoxyphenyl)-3-phenyl-2-pyrazoline [Raghav 2014c]; 5-(4-methylphenyl)-1,3-diphenyl pyrazole [Raghav 2014c]; 5-(4-methylphenyl)-1,3-diphenyl-2-pyrazoline [Raghav 2014c]; 5-(4-methylphenyl)-3-phenyl-2-pyrazoline [Raghav 2014c]; 5-(4-nitrophenyl)-1,3-diphenyl pyrazole [Raghav 2014c]; 5-(4-nitrophenyl)-1,3-diphenyl-2-pyrazoline [Raghav 2014c]; 5-(4-nitrophenyl)-3-phenyl-2-pyrazoline [Raghav 2014c]; chalcone phenyl hydrazone [Raghav 2014c]; N-acetyl-3,5-diphenyl pyrazolines [Raghav 2014c]; N-acetyl-5-(4-bromophenyl)-3-phenyl-2-pyrazoline [Raghav 2014c]; N-acetyl-5-(4-chlorophenyl)-3-phenyl-2-pyrazoline [Raghav 2014c]; N-acetyl-5-(4-methoxyphenyl)-3-phenyl-2-pyrazoline [Raghav 2014c]; N-acetyl-5-(4-methylphenyl)-3-phenyl-2-pyrazoline [Raghav 2014c]; N-acetyl-5-(4-nitrophenyl)-3-phenyl-2-pyrazoline [Raghav 2014c]
Ki in Capra hircus: 0.0000011 mM for N-formyl-5-(3-nitrophenyl)-3-phenylpyrazoline (pH 6, 37°C) [Raghav 2014a]; 0.0000113 mM for N-formyl-5-(4-nitrophenyl)-3-phenylpyrazoline (pH 6, 37°C) [Raghav 2014a]; 0.0000141 mM for N-formyl-5-(2-nitrophenyl)-3-phenylpyrazoline (pH 6, 37°C) [Raghav 2014a]; 0.0000146 mM for N-formyl-5-(3-chlorophenyl)-3-phenylpyrazoline (pH 6, 37°C) [Raghav 2014a]; 0.000018 mM for N-formyl-5-(2-chlorophenyl)-3-phenylpyrazoline (pH 6, 37°C) [Raghav 2014a]; 0.0000211 mM for N-formyl-5-(4-chlorophenyl)-3-phenylpyrazoline (pH 6, 37°C) [Raghav 2014a]; 0.0000227 mM for N-formyl-3,5-diphenylpyrazoline (pH 6, 37°C) [Raghav 2014a]; 0.0000448 mM for N-formyl-5-(4-methoxyphenyl)-3-phenylpyrazoline (pH 6, 37°C) [Raghav 2014a]; 0.0000455 mM for N-formyl-5-(3-methoxyphenyl)-3-phenylpyrazoline (pH 6, 37°C) [Raghav 2014a]; 0.0000668 mM for N-formyl-5-(2-methoxyphenyl)-3-phenylpyrazoline (pH 6, 37°C) [Raghav 2014a]; 0.000195 mM for N-benzoyl-5-(3-nitrophenyl)-3-phenylpyrazoline (pH 6, 37°C) [Raghav 2014a]; 0.000287 mM for N-benzoyl-5-(4-nitrophenyl)-3-phenylpyrazoline (pH 6, 37°C) [Raghav 2014a]; 0.000572 mM for N-benzoyl-5-(2-nitrophenyl)-3-phenylpyrazoline (pH 6, 37°C) [Raghav 2014a]; 0.000677 mM for N-benzoyl-5-(3-chloro phenyl)-3-phenylpyrazoline (pH 6, 37°C) [Raghav 2014a]; 0.000775 mM for N-benzoyl-5-(2-chloro phenyl)-3-phenylpyrazoline (pH 6, 37°C) [Raghav 2014a]; 0.000925 mM for N-benzoyl-5-(4-chloro phenyl)-3-phenylpyrazoline (pH 6, 37°C) [Raghav 2014a]; 0.00115 mM for N-benzoyl-3,5-diphenylpyrazoline (pH 6, 37°C) [Raghav 2014a]; 0.001277 mM for N-benzoyl-5-(4-methoxy phenyl)-3-phenylpyrazoline (pH 6, 37°C) [Raghav 2014a]; 0.001594 mM for N-benzoyl-5-(3-methoxy phenyl)-3-phenylpyrazoline (pH 6, 37°C) [Raghav 2014a]; 0.004901 mM for N-benzoyl-5-(2-methoxyphenyl)-3-phenylpyrazoline (pH 6, 37°C) [Raghav 2014a]; 0.00064 mM for 4-methoxybenzohydrazide (pH 5, 37°C) [Raghav 2014b]; 0.00087 mM for phenylacetyl hydrazine (pH 5, 37°C) [Raghav 2014b]; 0.00095 mM for 3-(3-aminophenyl)-5-(3-aminophenyl)-4-amino-1,2,4-triazole (pH 5, 37°C) [Raghav 2014b]; 0.00136 mM for 2-chlorobenzohydrazide (pH 5, 37°C) [Raghav 2014b]; 0.00143 mM for 3-phenyl-5-(3-nitrophenyl)-4-amino-1,2,4-triazole (pH 5, 37°C) [Raghav 2014b]; 0.0019 mM for 4-hydroxybenzohydrazide (pH 5, 37°C) [Raghav 2014b]; 0.0024 mM for 3-(4-chlorophenyl)-5-(4-chlorophenyl)-4-amino-1,2,4-triazole (pH 5, 37°C) [Raghav 2014b]; 0.0032 mM for 3-(2-hydroxy-3-methylphenyl)-5-(2-hydroxy-3-methylphenyl)-4-amino-1,2,4-triazole (pH 5, 37°C) [Raghav 2014b]
Ki in Capra hircus: 0.0048 mM for 3-phenyl-5-(4-nitrophenyl)-4-amino-1,2,4-triazole (pH 5, 37°C) [Raghav 2014b]; 0.008 mM for 3-(4-methylphenyl)-5-(4-methylphenyl)-4-amino-1,2,4-triazole (pH 5, 37°C) [Raghav 2014b]; 0.0127 mM for 2-methoxybenzohydrazide (pH 5, 37°C) [Raghav 2014b]; 0.0149 mM for 3-(2-methylphenyl)-5-(2-methylphenyl)-4-amino-1,2,4-triazole (pH 5, 37°C) [Raghav 2014b]; 0.0385 mM for 3-(3-methylphenyl)-5-(3-methylphenyl)-4-amino-1,2,4-triazole (pH 5, 37°C) [Raghav 2014b]; 0.1205 mM for 3,5-diphenyl-4-amino-1,2,4-triazole (pH 5, 37°C) [Raghav 2014b]; 0.000042 mM for 4-nitrochalcone phenyl hydrazone (pH 6, 37°C) [Raghav 2014c]; 0.000053 mM for 5-(4-bromophenyl)-1,3-diphenyl-2-pyrazoline (pH 6, 37°C) [Raghav 2014c]; 0.000131 mM for 5-(4-nitrophenyl)-3-phenyl-2-pyrazoline (pH 6, 37°C) [Raghav 2014c]; 0.001311 mM for 5-(4-methoxyphenyl)-1,3-diphenyl-2-pyrazoline (pH 6, 37°C) [Raghav 2014c]; 0.001311 mM for 5-(4-nitrophenyl)-1,3-diphenyl pyrazole (pH 6, 37°C) [Raghav 2014c]; 0.001365 mM for 5-(4-methylphenyl)-1,3-diphenyl-2-pyrazoline (pH 6, 37°C) [Raghav 2014c]; 0.00288 mM for 4-methoxychalcone phenyl hydrazone (pH 6, 37°C) [Raghav 2014c]; 0.00315 mM for 4-methylchalcone phenyl hydrazone (pH 6, 37°C) [Raghav 2014c]; 0.00328 mM for 4-chlorochalcone phenyl hydrazone (pH 6, 37°C) [Raghav 2014c]; 0.003883 mM for 4-bromochalcone phenyl hydrazone (pH 6, 37°C) [Raghav 2014c]; 0.0047 mM for 5-(4-methoxyphenyl)-1,3-diphenyl pyrazole (pH 6, 37°C) [Raghav 2014c]; 0.007243 mM for 5-(4-methylphenyl)-1,3-diphenyl pyrazole (pH 6, 37°C) [Raghav 2014c]; 0.01 mM for 5-(4-chlorophenyl)-1,3-diphenyl-2-pyrazoline (pH 6, 37°C) [Raghav 2014c]; 0.01141 mM for N-acetyl-5-(4-nitrophenyl)-3-phenyl-2-pyrazoline (pH 6, 37°C) [Raghav 2014c]; 0.01274 mM for 5-(4-nitrophenyl)-1,3-diphenyl-2-pyrazoline (pH 6, 37°C) [Raghav 2014c]; 0.01274 mM for chalcone phenyl hydrazone (pH 6, 37°C) [Raghav 2014c]; 0.01481 mM for 5-(4-bromophenyl)-3-phenyl-2-pyrazoline (pH 6, 37°C) [Raghav 2014c]; 0.01767 mM for N-acetyl-3,5-diphenyl pyrazolines (pH 6, 37°C) [Raghav 2014c]; 0.0178 mM for 5-(4-chlorophenyl)-1,3-diphenyl pyrazole (pH 6, 37°C) [Raghav 2014c]; 0.038 mM for 5-(4-chlorophenyl)-3-phenyl-2-pyrazoline (pH 6, 37°C) [Raghav 2014c]; 0.04 mM for 3,5-diphenyl-2-pyrazoline (pH 6, 37°C) [Raghav 2014c]; 0.0526 mM for 5-(4-bromophenyl)-1,3-diphenyl pyrazole (pH 6, 37°C) [Raghav 2014c]; 0.06711 mM for N-acetyl-5-(4-bromophenyl)-3-phenyl-2-pyrazoline (pH 6, 37°C) [Raghav 2014c]; 0.07407 mM for 5-(4-methoxyphenyl)-3-phenyl-2-pyrazoline (pH 6, 37°C) [Raghav 2014c]
Ki in Capra hircus: 0.08 mM for 1,3,5-triphenyl pyrazole (pH 6, 37°C) [Raghav 2014c]; 0.0909 mM for 1,3,5-triphenyl-2-pyrazoline (pH 6, 37°C) [Raghav 2014c]; 0.1087 mM for N-acetyl-5-(4-chlorophenyl)-3-phenyl-2-pyrazoline (pH 6, 37°C) [Raghav 2014c]; 0.1143 mM for 5-(4-methylphenyl)-3-phenyl-2-pyrazoline (pH 6, 37°C) [Raghav 2014c]; 0.149 mM for N-acetyl-5-(4-methoxyphenyl)-3-phenyl-2-pyrazoline (pH 6, 37°C) [Raghav 2014c]; 1.25 mM for N-acetyl-5-(4-methylphenyl)-3-phenyl-2-pyrazoline (pH 6, 37°C) [Raghav 2014c]
KM in Capra hircus: 0.09-0.29 mM for benzyloxycarbonyl-Arg-Arg-4-methoxy-beta-naphthylamide (depending on concentration of dimethylsulfoxide, 1-2.5%) [Kamboj 1990]; 0.51-2.36 mM for benzoyl-DL-Arg-beta-naphthylamide (depending on concentration of dimethylsulfoxide, 1-2.5%) [Kamboj 1990]; 0.00145 mM for hemoglobin [Agarwal 1997]; 0.058 mM for benzyloxycarbonyl-Phe-Arg-4-methylcoumaryl-7-amide (benzyloxycarbonyl-Phe-Arg-7-amido-4-methylcoumarin) [Agarwal 1997]; 0.262 mM for benzyloxycarbonyl-Arg-Arg-4-methylcoumaryl-7-amide (benzyloxycarbonyl-Arg-Arg-7-amido-4-methylcoumarin) [Agarwal 1997]; 0.685 mM for benzoyl-DL-Arg-p-nitroanilide [Agarwal 1997]; 2.5 mM for benzoyl-DL-Arg-beta-naphthylamide [Agarwal 1997]
Specific activity in Capra hircus: 10 µmol/min/mg (benzoyl-DL-Arg-beta-naphthylamide as substrate, in presence of 2.5% dimethylsulfoxide) [Kamboj 1990]; 40 µmol/min/mg (benzyloxycarbonyl-Arg-Arg-4-methoxy-beta-naphthylamide as substrate, in presence of 2.5% dimethylsulfoxide) [Kamboj 1990]; 0.247 µmol/min/mg (benzoyl-DL-Arg-p-nitroanilide as substrate) [Agarwal 1997]; 0.562 µmol/min/mg (benzoyl-DL-Arg-beta-naphthylamide) [Agarwal 1997]; 0.65 µmol/min/mg (benzyloxycarbonyl-Arg-Arg-4-methylcoumaryl-7-amide) [Agarwal 1997]; 1.13 µmol/min/mg (benzyloxycarbonyl-Phe-Arg-4-methylcoumaryl-7-amide) [Agarwal 1997]; 0.01115 µmol/min/mg (pH 6, 37°C) [Raghav 2014a]; 0.01038 µmol/min/mg (pH 5, 37°C) [Raghav 2014b]; 0.01038 µmol/min/mg (pH 6, 37°C) [Raghav 2014c]
Localisation in Capra hircus: lysosome [Kamboj 1990]
Source tissue in Capra hircus: cerebrum (maximum activity in cerebrum) [Kamboj 1990]; spleen [Agarwal 1997]; liver [Raghav 2014a, Raghav 2014b, Raghav 2014c]
Post-translational modification in Capra hircus: side-chain modification (glycoprotein) [Kamboj 1990]; side-chain modification (6.3% carbohydrate) [Agarwal 1997]
Molecular weight in Capra hircus: 27000-29000 Da (gel filtration, SDS-PAGE) [Kamboj 1990]; 26000-28000 Da (gel filtration, SDS-PAGE) [Agarwal 1997]
pH optimum in Capra hircus: 6 (assay at) [Raghav 2014a, Raghav 2014c]; 5 (assay at) [Raghav 2014b]
Temperature optimum in Capra hircus: 50 °C [Kamboj 1990]; 37 °C (assay at) [Raghav 2014a, Raghav 2014b, Raghav 2014c]
pH stability in Capra hircus: 4-6 (less stable below and above) [Kamboj 1990]
Thermal stability in Capra hircus: 50 °C (fairly stable up to) [Kamboj 1990]
Organic solvents in Capra hircus: dimethylsulfoxide (50% of activity lost at 6%) [Kamboj 1990]; dimethylsulfoxide (inhibits) [Kamboj 1990]
Names used in Capra hircus: cathepsin B [Raghav 2014a, Raghav 2014b, Raghav 2014c]

Protein in Rattus norvegicus: studied in [Mycek 1970, Towatari 1979, Lenney 1979, Szego 1976, Kawada 1995, San Segundo 1985, Jia 1995, Lee 1990, Hasnain 1993, Taniguchi 1985, Jane 2002, Gray 2001, Lee 2000, Yakovlev 2008, Wang 2006, Mayer 2008, Li 2008, Sakamoto 2008, Hwang 2009b, Li 2013]; Ctsb (P00787) [Jane 2006, Anagli 2008, Hsu 2014, Kirschke 1988, Downs 2018]; Ctsb (P00787) (with spinal cord injury) [Ellis 2005]; Sprague-Dawley rats [Aoki 2008]
Natural substrates and products in Rattus norvegicus: Proteins + H2O -> ? [Mycek 1970, Towatari 1979, Lenney 1979, Szego 1976, Kawada 1995, San Segundo 1985, Jia 1995, Lee 1990, Hasnain 1993]; Proteins + H2O -> ? (turnover of intracellular proteins) [Taniguchi 1985]; enzyme is involved in myoblast-myoblast fusion [Jane 2002]; under certain conditions, e.g. in hypoxia, cathepsin B participates in cleavage of caspase-3 substrates in brain cells [Yakovlev 2008]; effective inhibition of cathepsin B can decrease the severity of joint inflammation and to reduce the destruction of particular tissues in the rat model of antigen adjuvant-induced arthritis [Li 2008]; cathepsin B secreted by activated microglia is closely associated with the MeHg-induced severe pyknotic changes of the cerebellar granule cells, overview. Cathepsin B is involved in apoptotic processes [Sakamoto 2008]; cathepsin B is expressed in induced cerebral aneurysms and promotes the progression of cerebral aneurysms, which include degradation of extracellular matrix in arterial walls in strong subarachnoid hemorrhage, overview [Aoki 2008]
Substrates and products in Rattus norvegicus: benzoyl-arginine ethyl ester + H2O -> benzoyl-arginine + ethanol [Mycek 1970, Towatari 1979]; benzoyl-DL-argininamide + H2O -> benzoyl-DL-arginine + NH3 [Mycek 1970, Towatari 1979]; Aldolase + H2O -> Hydrolyzed aldolase [Towatari 1979, Szego 1976]; benzoyl-DL-Arg-beta-naphthylamide + H2O -> benzoyl-DL-Arg + beta-naphthylamine [Towatari 1979, Lenney 1979]; benzoyl-DL-Arg-p-nitroanilide + H2O -> benzoyl-DL-Arg + p-nitroaniline [Towatari 1979, Lenney 1979]; benzyloxycarbonyl-Ala-Arg-Arg-4-methoxy-beta-naphthylamide + H2O -> benzyloxycarbonyl-Ala-Arg-Arg + 4-methoxy-beta-naphthylamine [Szego 1976]; benzyloxycarbonyl-Arg-Arg-4-methylcoumarin 7-amide + H2O -> benzyloxycarbonyl-Arg-Arg + 7-amino-4-methylcoumarin [Kawada 1995]; benzyloxycarbonyl-Phe-Arg-4-methylcoumarin-7-amide -> benzyloxycarbonyl-Phe-Arg + 7-amino-4-methylcoumarin [Kawada 1995]; carbobenzoxy-Arg-Arg-7-amido-4-methylcoumarin + H2O -> carbobenzoxy-Arg-Arg + 7-amino-4-methylcoumarin [Kawada 1995, Aoki 2008]; filaggrin + H2O -> hydrolyzed filaggrin [Kawada 1995]; Z-Arg-Arg-7-amido-4-methylcoumarin + H2O -> Z-Arg-Arg + 7-amino-4-methylcoumarin (37°C, pH 6.0, 8 mM DTT, 352 mM KH2PO4, 48 mM Na2HPO4, 4 mM disodium EDTA) [Jane 2006]; Z-Arg-Arg-7-amido-4-methylcoumarin + H2O -> Z-Arg-Arg + 7-amino-4-methylcoumarin (20 mM DTT, pH 5.5) [Ellis 2005]; benzyloxycarbonyl-Arg-Arg-7-amido-4-methylcoumarin + H2O -> benzyloxycarbonyl-Arg-Arg + 7-amino-4-methylcoumarin [Anagli 2008]; acetyl-Asp-Glu-Val-Asp-7-amido-4-methylcoumarin + H2O -> ? (a synthetic substrate of caspase-3 and caspase-7) [Yakovlev 2008]; acetyl-DEVD-7-amido-4-methylcoumarin + H2O -> acetyl-DEVD + 7-amino-4-methylcoumarin (cleavage occurs at pH 4.0, but not at pH 7.5) [Yakovlev 2008]; cathepsin B is a lysosomal cysteine protease, a unique cysteine member showing dual roles as both endopeptidase and exopeptidase activities due to the presence of the occluding loop in structure [Li 2008]; Ac-Arg-Arg-7-amido-4-trifluoromethylcoumarin + H2O -> Ac-Arg-Arg + 7-amino-4-trifluoromethylcoumarin [Downs 2018]
Metals and ions in Rattus norvegicus: monomethylmercuric cation (treatment leads to increased cathepsin B mainly in activated microglia which accumulate in the granule cell layer of the cerebellum) [Sakamoto 2008]
Activators (+) in Rattus norvegicus: 2-mercaptoethanol (activates) [Mycek 1970, Towatari 1979]; cysteine (activates) [Mycek 1970, Towatari 1979]; thiol compounds (required for full activity) [Mycek 1970, Towatari 1979]; dithiothreitol (activates) [Towatari 1979, Szego 1976]; EDTA (activates in presence of thiol compound) [Towatari 1979]; thiol compounds (absolute requirement) [Szego 1976]; dithiothreitol (the presence of dithiothreitol at concentrations of more than 10 mM significantly increases activity at pH 4.0) [Yakovlev 2008]; reduced glutathione (the presence of reduced glutathione at concentrations of more than 10 mM significantly increases activity at pH 4.0) [Yakovlev 2008]; Kainic acid (1.25-5 nM) [Wang 2006]
Inhibitors (-) in Rattus norvegicus: 1-tosylamide-2-phenylethyl chloromethylketone [Towatari 1979]; chymostatin [Towatari 1979, Kawada 1995]; iodoacetic acid [Towatari 1979, Szego 1976]; L-3-carboxy-2,3-trans-epoxypropionyl-leucylamido-(4-guanidino)butane (E-64) [Towatari 1979, Kawada 1995]; leupeptin [Towatari 1979, Szego 1976, Kawada 1995]; N-tosyl-lysyl chloromethylketone [Towatari 1979, Szego 1976, Kawada 1995]; Proteinase inhibitors (from rat, human, tuna fish, toad, chicken) [Lenney 1979]; benzyloxycarbonyl-Arg-Ser-chloromethylketone [Jia 1995]; CA074Me (inhibition affects myotube size and number, fusion-related creatine phosphokinase activity and myosin heavy chain protein, inhibition occurs at each stage of differentiation) [Jane 2002]; acetyl-YVAD-chloromethyl ketone (caspase inhibitor, inhibition of enzyme contributes to neuroprotective properties of the inhibitor) [Gray 2001]; Gly-Pro-Phe-Pro-Ile (amino acids 203-207 of bovine beta-casein, competitive) [Lee 2000]; Pro-Phe-Pr-Gly-Pro-Ile (amino acids 61-66 of bovine beta-casein, competitive) [Lee 2000]; CA074 [Jane 2006]; E-64 [Jane 2006]; N-(L-3-trans-propylcarbamoyloxirane-2-carbonyl)-L-isoleucyl-L-proline (CA-074) [Ellis 2005]; CBZ-Phe-Ser(OBzl)-CHN2 (cysteine protease inhibitor 1 (CP-1), effective inhibition at 0.05 mM) [Anagli 2008]; acetyl-Asp-Glu-Val-Asp-CHO (complete DEVDase activity inhibition in brain cell supernatant) [Yakovlev 2008]; acetyl-DEVD-CHO [Yakovlev 2008]; Ca2+ (40% inhibition at 2 mM) [Yakovlev 2008]; iodoacetamide (concentrations above10 mM significantly decrease activity) [Yakovlev 2008]; Mg2+ (50% inhibition at 2 mM) [Yakovlev 2008]; Mn2+ (10% inhibition at 8 mM, no inhibition at 2 mM) [Yakovlev 2008]; N-ethylmaleimide (concentrations above10 mM significantly decrease activity) [Yakovlev 2008]; oxidized glutathione (concentrations above10 mM significantly decrease activity) [Yakovlev 2008]; Zn2+ (80% inhibition at 2 mM) [Yakovlev 2008]; [L-3-trans-(propylcarbamoyl)oxirane-2-carbonyl]-L-isoleucyl-L-proline [Yakovlev 2008]; benzyloxycarbonyl-L-Phe-Ala-fluoromethyl ketone (specific inhibitor) [Wang 2006]; 2,12-diethyl-11-methylhexadecyl 2-ethyl-11-methylhexadecyl phthalate (isolated from seahorse, Hippocampus Kuda Bleeker, NMR structure determination and analysis, overview) [Li 2008]; 2-ethyldecyl 2-ethylundecyl phthalate (isolated from seahorse, Hippocampus Kuda Bleeker, NMR structure determination and analysis, overview) [Li 2008]; bis(2-ethyldodecyl) phthalate (isolated from seahorse, Hippocampus Kuda Bleeker, NMR structure determination and analysis, overview) [Li 2008]
Inhibitors (-) in Rattus norvegicus: bis(2-ethylheptyl) phthalate (isolated from seahorse, Hippocampus Kuda Bleeker, NMR structure determination and analysis, overview) [Li 2008]; cystatin [Li 2008]; CA074 (an irreversible CB inhibitor) [Sakamoto 2008]; cystatin C (an endogenous inhibitor of cysteine cathepsins, expression patterns of cathepsin B and cystatin C) [Aoki 2008]; NC-2300 (i.e. monosodium (2S,3S)-3-[[(1S)-1-isobutoxymethyl-3-methylbutyl]carbamoyl]oxirane-2-carboxylate, a cysteine cathepsin inhibitor) [Aoki 2008]; CA-074-Me (suppresses microglia conditioned culture medium-induced glioma cell death) [Hwang 2009b]; N-benzyloxycarbonyl-Val-Ala-Asp-fluoromethyl ketone [Hwang 2009b]; trans-epoxysuccinyl-leucylamido(4-guanidino)butane [Hwang 2009b]; E-64c (inhibition of Cathepsin B alone not only reduces hyperthermic injury-induced apoptosis significantly but enhances the beneficial effects of preinduction of HSP-70 in reducing hyperthermic injury-induced apoptosis in H9C2 cells significantly) [Hsu 2014]; 2-naphthyl-alanine [Kirschke 1988]; 4-nitro-L-phenylalanine (inactivation rate is 3.0 mM/min) [Kirschke 1988]; citrulline [Kirschke 1988]; Cys (S-benzyl) [Kirschke 1988]; homophenylalanine [Kirschke 1988]; leupeptin (leupeptin lacks selectivity since it inhibits both serine and cysteine proteases) [Kirschke 1988]; inhibitory potency of a series benzyloxycarbonyl-Phe-X-diazomethylketone, in which Phe promotes binding at S2 while the amino acid X probes S1. The S1 region of cathepsin L also has the ability to accommodate large hydrophobic side chains. In this respect cathepsin L differs from cathepsin B. Thus benzyloxycarbonyl-Phe-Tyr(O-l-butyl)-diazomethylketone, inactivates cathepsin L with higher efficiency compared to cathepsin B [Kirschke 1988]; Ser-(O-benzyl) [Kirschke 1988]; Thr (O-tert-butyl) [Kirschke 1988]; Trp (inactivation rate is 12 mM/min) [Kirschke 1988]; Tyr-(O-methyl) (inactivation rate is 1.548 mM/min) [Kirschke 1988]; Tyr-(O-tert-butyl) (inactivation rate is 0.618 mM/min) [Kirschke 1988]
Ki in Rattus norvegicus: 2.31 mM for Pro-Phe-Pr-Gly-Pro-Ile (30°C) [Lee 2000]; 3.3 mM for Gly-Pro-Phe-Pro-Ile (30°C) [Lee 2000]
IC50 in Rattus norvegicus: 0.13 mM for 2,12-diethyl-11-methylhexadecyl 2-ethyl-11-methylhexadecyl phthalate [Li 2008]; 0.18 mM for bis(2-ethyldodecyl) phthalate [Li 2008]; 0.21 mM for 2-ethyldecyl 2-ethylundecyl phthalate [Li 2008]; 0.29 mM for bis(2-ethylheptyl) phthalate [Li 2008]
KM in Rattus norvegicus: 0.34 mM for benzyloxycarbonyl-Arg-Arg-4-methylcoumaryl-7-amide [Kawada 1995]
Specific activity in Rattus norvegicus: 0.4 µmol/min/mg (benzoyl-DL-Arg-p-nitroanilide as substrate) [Towatari 1979]; 1.04 µmol/min/mg (benzoyl-DL-arginine ethyl ester) [Towatari 1979]; 2.12 µmol/min/mg (benzoyl-DL-arginamide) [Towatari 1979]; 2.75 µmol/min/mg (benzoyl-DL-Arg-beta-naphthylamide as substrate) [Towatari 1979]; 0.152 µmol/min/mg (benzyloxycarbonyl-Arg-Arg-4-methylcoumaryl-7-amide as substrate) [Kawada 1995]; 0.424 µmol/min/mg (benzyloxycarbonyl-Phe-Arg-4-methylcoumaryl-7-amide) [Kawada 1995]
Function in Rattus norvegicus: malfunction (Microglia induce apoptosis of glioma cells via the release of NO and cathepsin B protease. Cathepsin B causes a decrease in cell survival. Cathepsin B plays a critical role in cytotoxicity in the central nervous system) [Hwang 2009b]; physiological function (cathepsin B is involved in hyperthermic injury-induced cardiomyocyte apoptosis in H9C2 cells and HSP-70 protects these cells from hyperthermic injury-induced cardiomyocyte apoptosis through cathepsin B pathways) [Hsu 2014]; malfunction (blocking CTSB expression using CTSB siRNA suppresses inflammatory response but does not affect apoptosis markedly) [Li 2013]; physiological function (Atg7-induced CTSB overexpression contributes to an NLRP3-dependent proinflammatory response and subsequently impairs glucose-stimulated insulin secretion independently of apoptosis) [Li 2013]; the substrate peptide bond cleaved by cathepsin B (EC 3.4.22.1) and cathepsin L (EC 3.4.22.15) is determined not by the amino acid contributing the carboxyl group to this bond as in the case of serine proteases but rather by the presence of a neighboring amino acid with a large hydrophobic side chain, active center differences between cathepsins L and B in the S1 binding region, overview [Kirschke 1988]; physiological function (exosomal cathepsin B regulates the receptor for advanced glycation end-products (RAGE) in type 1 alveolar cells under conditions of oxidative stress) [Downs 2018]

References:
[Mycek 1970] Mycek, M.J. Cathepsins (1970), Methods Enzymol., 19, 285-315.
[Towatari 1979] Towatari, T.; Kawabata, Y.; Katunuma, N. Crystallization and properties of cathepsin B from rat liver (1979), Eur. J. Biochem., 102, 279-289.
[Lenney 1979] Lenney, J.F.; Tolan, J.R.; Sugai, W.J.; Lee, A.G. Thermostable endogenous inhibitors of cathepsins B and H (1979), Eur. J. Biochem., 101, 153-161.
[Szego 1976] Szego, C.M.; Seeler, B.J.; Smith, R.E. Lysosomal cathepsin B1: Partial characterization in rat preputial gland and recompartmentation in response to estradiol-17beta (1976), Eur. J. Biochem., 69, 463-474.
[Kamboj 1990] Kamboj, R.C.; Pal, S.; Singh, H. Purification and characterization of cathepsin B from goat brain (1990), J. Biosci., 15, 397-408.
[Agarwal 1997] Agarwal, S.K.; Choudhury, S.D.; lamsal, M.; Khan, M.Y. Catalytic and physico-chemical characteristics of goat spleen cathepsin B (1997), Biochem. Mol. Biol. Int., 42, 1215-1226.
[Kawada 1995] Kawada, A.; Hara, K.; Morimoto, K.; Hiruma, M.; Ishibashi, A. Rat epidermal cathepsin B: purification and characterization of proteolytic properties toward filaggrin and synthetic substrates (1995), Int. J. Biochem. Cell Biol., 27, 175-183.
[San Segundo 1985] San Segundo, B.; Chan, S.J.; Steiner, D.F. Identification of cDNA clones encoding a precursor of rat liver cathepsin B (1985), Proc. Natl. Acad. Sci. USA, 82, 2320-2324.
[Jia 1995] Jia, Z.; Hasnain, S.; Hirama, T.; Lee, X.; Mort, J.S.; To, R. Crystal structures of recombinant rat cathepsin B and a cathepsin B-inhibitor complex. Implications for structure-based inhibitor design [published erratum appears in J Biol Chem 1995 Nov 24;270(47):28494 (1995), J. Biol. Chem., 270, 5527-5533.
[Lee 1990] Lee, X.; Ahmed, F.R.; Hirama, T.; Huber, C.P.; Rose, D.R.; To, R.; Hasnain, S. Crystallization of recombinant rat cathepsin B (1990), J. Biol. Chem., 265, 5950-5951.
[Hasnain 1993] Hasnain, S.; Hirama, T.; Huber, C.P.; Mason, P.; Mort, J.S. Characterization of cathepsin B specificity by site-directed mutagenesis. Importance of Glu245 in the S2-P2 specificity for arginine and its role in transition state stabilization (1993), J. Biol. Chem., 268, 235-240.
[Taniguchi 1985] Taniguchi, T.; Mizuochi, T.; Towatari, T.; Katunuma, N.; Kobata, A. Structural studies on the carbohydrate moieties of rat liver cathepsins B and H (1985), J. Biochem., 97, 973-976.
[Jane 2002] Jane, D.T.; Morvay, L.C.; Allen, F.; Sloane, B.F.; Dufresne, M.J. Selective inhibition of cathepsin B with cell-permeable CA074me negatively affects L6 rat myoblast differentiation (2002), Biochem. Cell Biol., 80, 457-465.
[Gray 2001] Gray, J.; Haran, M.M.; Schneider, K.; Vesce, S.; Ray, A.M.; Owen, D.; White, I.R.; Cutler, P.; Davis, J.B. Evidence that inhibition of cathepsin-B contributes to the neuroprotective properties of caspase inhibitor Tyr-Val-Ala-Asp-chloromethyl ketone (2001), J. Biol. Chem., 276, 32750-32755.
[Lee 2000] Lee, H.S.; Lee, K.J. Cathepsin B inhibitory peptides derived from beta-casein (2000), Peptides, 21, 807-809.
[Crabb 2002] Crabb, J.W.; O'Neil, J.; Miyagi, M.; West, K.; Hoff, H.F. Hydroxynonenal inactivates cathepsin B by forming Michael adducts with active site residues (2002), Protein Sci., 11, 831-840.
[Gilmore 2005] Gilmore, B.F.; Harriott, P.; Walker, B. The inactivation of bovine cathepsin B by novel N-chloro-acetyl-dipeptides: application of the Houghten tea bag methodology to inhibitor synthesis (2005), Biochem. Biophys. Res. Commun., 333, 1284-1288.
[Jane 2006] Jane, D.T.; Morvay, L.; Dasilva, L.; Cavallo-Medved, D.; Sloane, B.F.; Dufresne, M.J. Cathepsin B localizes to plasma membrane caveolae of differentiating myoblasts and is secreted in an active form at physiological pH (2006), Biol. Chem., 387, 223-234.
[Ellis 2005] Ellis, R.C.; O'Steen, W.A.; Hayes, R.L.; Nick, H.S.; Wang, K.K.; Anderson, D.K. Cellular localization and enzymatic activity of cathepsin B after spinal cord injury in the rat (2005), Exp. Neurol., 193, 19-28.
[Ruzza 2006] Ruzza, P.; Quintieri, L.; Osler, A.; Calderan, A.; Biondi, B.; Floreani, M.; Guiotto, A.; Borin, G. Fluorescent, internally quenched, peptides for exploring the pH-dependent substrate specificity of cathepsin B (2006), J. Pept. Sci., 12, 455-461.
[Anagli 2008] Anagli, J.; Abounit, K.; Stemmer, P.; Han, Y.; Allred, L.; Weinsheimer, S.; Movsisyan, A.; Seyfried, D. Effects of cathepsins B and L inhibition on postischemic protein alterations in the brain (2008), Biochem. Biophys. Res. Commun., 366, 86-91.
[Yakovlev 2008] Yakovlev, A.A.; Gorokhovatsky, A.Y.; Onufriev, M.V.; Beletsky, I.P.; Gulyaeva, N.V. Brain cathepsin B cleaves a caspase substrate (2008), Biochemistry (Moscow), 73, 332-336.
[Wang 2006] Wang, Y.; Gu, Z.L.; Cao, Y.; Liang, Z.Q.; Han, R.; Bennett, M.C.; Qin, Z.H. Lysosomal enzyme cathepsin B is involved in kainic acid-induced excitotoxicity in rat striatum (2006), Brain Res., 1071, 245-249.
[Mayer 2008] Mayer, K.; Iolyeva, M.E.; Meyer-Grahle, U.; Brix, K. Intestine-specific expression of green fluorescent protein-tagged cathepsin B: proof-of-principle experiments (2008), Biol. Chem., 389, 1085-1096.
[Li 2008] Li, Y.; Qian, Z.J.; Kim, S.K. Cathepsin B inhibitory activities of three new phthalate derivatives isolated from seahorse, Hippocampus Kuda Bleeker (2008), Bioorg. Med. Chem. Lett., 18, 6130-6134.
[Casini 2008] Casini, A.; Gabbiani, C.; Sorrentino, F.; Rigobello, M.P.; Bindoli, A.; Geldbach, T.J.; Marrone, A.; Re, N.; Hartinger, C.G.; Dyson, P.J.; Messori, L. Emerging protein targets for anticancer metallodrugs: inhibition of thioredoxin reductase and cathepsin B by antitumor ruthenium(II)-arene compounds (2008), J. Med. Chem., 51, 6773-6781.
[Sakamoto 2008] Sakamoto, M.; Miyamoto, K.; Wu, Z.; Nakanishi, H. Possible involvement of cathepsin B released by microglia in methylmercury-induced cerebellar pathological changes in the adult rat (2008), Neurosci. Lett., 442, 292-296.
[Aoki 2008] Aoki, T.; Kataoka, H.; Ishibashi, R.; Nozaki, K.; Hashimoto, N. Cathepsin B, K, and S are expressed in cerebral aneurysms and promote the progression of cerebral aneurysms (2008), Stroke, 39, 2603-2610.
[Hwang 2009b] Hwang, S.Y.; Yoo, B.C.; Jung, J.W.; Oh, E.S.; Hwang, J.S.; Shin, J.A.; Kim, S.Y.; Cha, S.H.; Han, I.O. Induction of glioma apoptosis by microglia-secreted molecules: The role of nitric oxide and cathepsin B (2009), Biochim. Biophys. Acta, 1793, 1656-1668.
[Spencer 2009a] Spencer, J.; Casini, A.; Zava, O.; Rathnam, R.P.; Velhanda, S.K.; Pfeffer, M.; Callear, S.K.; Hursthouse, M.B.; Dyson, P.J. Excellent correlation between cathepsin B inhibition and cytotoxicity for a series of palladacycles (2009), Dalton Trans., 2009, 10731-10735.
[Mura 2010] Mura, P.; Camalli, M.; Casini, A.; Gabbiani, C.; Messori, L. Trans-cis-cis-[RuCl2(DMSO)2(2-amino-5-methyl-thiazole)2], (PMRu52), a novel ruthenium(II) compound acting as a strong inhibitor of cathepsin B (2010), J. Inorg. Biochem., 104, 111-117.
[Balboula 2010] Balboula, A.Z.; Yamanaka, K.; Sakatani, M.; Hegab, A.O.; Zaabel, S.M.; Takahashi, M. Cathepsin B activity is related to the quality of bovine cumulus oocyte complexes and its inhibition can improve their developmental competence (2010), Mol. Reprod. Dev., 77, 439-448.
[Raghav 2014a] Raghav, N.; Garg, S. N-formylpyrazolines and N-benzoylpyrazolines as novel inhibitors of mammalian cathepsin B and cathepsin H (2014), Bioorg. Chem., 57, 43-50.
[Raghav 2014b] Raghav, N.; Singh, M. Acyl hydrazides and triazoles as novel inhibitors of mammalian cathepsin B and cathepsin H (2014), Eur. J. Med. Chem., 77, 231-242.
[Hsu 2014] Hsu, S.F.; Hsu, C.C.; Cheng, B.C.; Lin, C.H. Cathepsin B is involved in the heat shock induced cardiomyocytes apoptosis as well as the anti-apoptosis effect of HSP-70 (2014), Apoptosis, 19, 1571-1580.
[Raghav 2014c] Raghav, N.; Singh, M. SAR studies of differently functionalized chalcones based hydrazones and their cyclized derivatives as inhibitors of mammalian cathepsin B and cathepsin H (2014), Bioorg. Med. Chem., 22, 4233-4245.
[Li 2013] Li, S.; Du, L.; Zhang, L.; Hu, Y.; Xia, W.; Wu, J.; Zhu, J.; Chen, L.; Zhu, F.; Li, C.; Yang, S. Cathepsin B contributes to autophagy-related 7 (Atg7)-induced nod-like receptor 3 (NLRP3)-dependent proinflammatory response and aggravates lipotoxicity in rat insulinoma cell line (2013), J. Biol. Chem., 288, 30094-30104.
[Balboula 2013] Balboula, A.Z.; Yamanaka, K.; Sakatani, M.; Kawahara, M.; Hegab, A.O.; Zaabel, S.M.; Takahashi, M. Cathepsin B activity has a crucial role in the developmental competence of bovine cumulus-oocyte complexes exposed to heat shock during in vitro maturation (2013), Reproduction, 146, 407-417.
[Kirschke 1988] Kirschke, H.; Wikstrom, P.; Shaw, E. Active center differences between cathepsins L and B the S, binding region (1988), FEBS Lett., 228, 128-130 .
[Downs 2018] Downs, C.A.; Dang, V.D.; Johnson, N.M.; Denslow, N.D.; Alli, A.A. Hydrogen peroxide stimulates exosomal cathepsin B regulation of the receptor for advanced glycation end-products (RAGE) (2018), J. Cell. Biochem., 119, 599-606 .